Reaction: CMP (MNXM1103302) + GD1a (homo sapiens) (MNXM8637) = CMP-N-acetyl-beta-neuraminate (MNXM1103953) + GM1b (homo sapiens) (MNXM1104485)
Not balanced or not checked.
Compounds:
- CMP (MNXM1103302; chebi:60377), C9H12N3O8P, charge -2, SMILES NC1=NC(=O)N([C@@H]2O[C@H](COP(=O)([O-])[O-])[C@@H](O)[C@H]2O)C=C1
- GD1a (homo sapiens) (MNXM8637; biggM:gd1a_hs), C67H111N4O39*, charge -2, SMILES [*]C(=O)N[C@@H](CO[C@@H]1O[C@H](CO)[C@@H](O[C@@H]2O[C@H](CO)[C@H](O[C@@H]3O[C@H](CO)[C@H](O)[C@H](O[C@@H]4O[C@H](CO)[C@H](O)[C@H](O[C@]5(C(=O)[O-])C[C@H](O)[C@@H](NC(C)=O)[C@H]([C@H](O)[C@H](O)CO)O5)[C@H]4O)[C@H]3NC(C)=O)[C@H](O[C@]3(C(=O)[O-])C[C@H](O)[C@@H](NC(C)=O)[C@H]([C@H](O)[C@H](O)CO)O3)[C@H]2O)[C@H](O)[C@H]1O)[C@H](O)/C=C/CCCCCCCCCCCCC
- CMP-N-acetyl-beta-neuraminate (MNXM1103953; chebi:57812), C20H29N4O16P, charge -2, SMILES CC(=O)N[C@H]1[C@H]([C@H](O)[C@H](O)CO)O[C@](OP(=O)([O-])OC[C@H]2O[C@@H](N3C=CC(N)=NC3=O)[C@H](O)[C@@H]2O)(C(=O)[O-])C[C@@H]1O
- GM1b (homo sapiens) (MNXM1104485; biggM:gm1b_hs), C56H95N3O31*, charge -1, SMILES [*]C(=O)N[C@@H](CO[C@@H]1O[C@H](CO)[C@@H](O[C@@H]2O[C@H](CO)[C@H](O[C@@H]3O[C@H](CO)[C@H](O)[C@H](O[C@@H]4O[C@H](CO)[C@H](O)[C@H](O[C@]5(C(=O)[O-])C[C@H](O)[C@@H](NC(C)=O)[C@H]([C@H](O)[C@H](O)CO)O5)[C@H]4O)[C@H]3NC(C)=O)[C@H](O)[C@H]2O)[C@H](O)[C@H]1O)[C@H](O)/C=C/CCCCCCCCCCCCC

The same reaction in each source database:
- BiGG: CMP C9H12N3O8P + H+ + GD1a (homo sapiens) = CMP-N-acetylneuraminate + GM1b (homo sapiens)
- BiGG: H+ + CMP C9H12N3O8P + GD1a (homo sapiens) = CMP-N-acetylneuraminate + GM1b (homo sapiens)

Names: HMR 0823; Alpha-N-Acetylgalactosaminide Alpha-2, 6-Sialyltransferase 3

Source identifiers: BiGG HMR_0823, BiGG ST6GALNAC31_1
MetaNetX MNXR158379
